Lrp4 (MGI:MGI:2442252)
Organism: Mus musculus
Type: Gene Ontology causal activity model

Annotated activities:
- Lrp4 acts causally upstream of or within embryonic limb morphogenesis [mutant phenotype: PMID 16207730]
- Lrp4 acts causally upstream of or within proximal/distal pattern formation (occurs in limb) [mutant phenotype: PMID 17119023]
- Lrp4 acts causally upstream of or within negative regulation of canonical Wnt signaling pathway [direct assay: PMID 20383322]
- Lrp4 acts causally upstream of or within hair follicle development (results in development of hair follicle) [mutant phenotype: PMID 17119023]
- Lrp4 acts causally upstream of or within kidney development (results in development of metanephros) [mutant phenotype: PMID 17119023]
- Lrp4 acts causally upstream of or within dorsal/ventral pattern formation (occurs in limb) [mutant phenotype: PMID 16207730]
- Lrp4 acts causally upstream of or within receptor clustering (occurs in diaphragm; occurs in cell of skeletal muscle) [mutant phenotype: PMID 17119023]
- Lrp4 acts causally upstream of or within intracellular protein localization (occurs in cell of skeletal muscle; occurs in hindlimb; primary input Musk) [mutant phenotype: PMID 17119023]
- Lrp4 acts causally upstream of or within intracellular protein localization (occurs in cell of skeletal muscle; occurs in hindlimb; primary input Utrn) [mutant phenotype: PMID 17119023]
- Lrp4 acts causally upstream of or within odontogenesis of dentin-containing tooth [mutant phenotype: PMID 17119023]
- Lrp4 acts causally upstream of or within Wnt signaling pathway [direct assay: PMID 16207730]
- Lrp4 acts causally upstream of or within intracellular protein localization (occurs in cell of skeletal muscle; occurs in hindlimb; primary input Rapsn) [mutant phenotype: PMID 17119023]
- Lrp4 acts causally upstream of or within synaptic assembly at neuromuscular junction [mutant phenotype: PMID 17119023]
- Lrp4 acts causally upstream of or within anatomical structure development (results in development of vibrissa) [mutant phenotype: PMID 17119023]
- Lrp4 acts causally upstream of or within embryonic digit morphogenesis [mutant phenotype: PMID 16517118]
- Lrp4 has protein binding; input Sorl1 [physical interaction: PMID 19047013]
Other statements:
- Lrp4 (located in plasma membrane) [direct assay: PMID 16263759]
- intracellular protein localization (occurs in hindlimb) [mutant phenotype: PMID 17119023]
- receptor clustering (occurs in diaphragm) [mutant phenotype: PMID 17119023]